MNXR120508: reaction in the MetaNetX namespace

Reaction: NAD(P) (MNXM137) + dimeric rubrofusarin (MNXM164735) + 2 H2O (WATER) = NAD(P)H (MNXM162231) + O2 (MNXM735438) + 2 rubrofusarin (MNXM81170)
Not balanced or not checked.
Compounds:
- NAD(P) (MNXM137; metacycM:NAD-P-OR-NOP), C21H25N7O14P2*, charge -1, SMILES [*]O[C@@H]1[C@H](O)[C@@H](COP(=O)([O-])OP(=O)([O-])OC[C@H]2O[C@@H]([N+]3=CC=CC(C(N)=O)=C3)[C@H](O)[C@@H]2O)O[C@H]1N1C=NC2=C(N)N=CN=C21
- dimeric rubrofusarin (MNXM164735; metacycM:CPD-18246), C30H22O10, charge 0, SMILES COC1=CC2=CC3=C(C(=O)C=C(C)O3)C(O)=C2C(O)=C1C1=C(O)C2=C(O)C3=C(C=C2C=C1OC)OC(C)=CC3=O
- H2O (WATER; mnx:WATER), H2O, charge 0, SMILES [H]O[H]
- NAD(P)H (MNXM162231; metacycM:NADH-P-OR-NOP), C21H26N7O14P2*, charge -2, SMILES [*]O[C@@H]1[C@H](O)[C@@H](COP(=O)([O-])OP(=O)([O-])OC[C@H]2O[C@@H](N3C=CCC(C(N)=O)=C3)[C@H](O)[C@@H]2O)O[C@H]1N1C=NC2=C1N=CN=C2N
- O2 (MNXM735438; chebi:15379), O2, charge 0, SMILES O=O
- rubrofusarin (MNXM81170; chebi:145894), C15H11O5, charge -1, SMILES COC1=CC2=CC3=C(C(=O)C=C(C)O3)C([O-])=C2C(O)=C1
EC numbers: 1.14.19; 1.14.21.-

The same reaction in each source database:
- MetaCyc RXN-16927: 2 rubrofusarin + dioxygen + NAD(P)H + H+ => dimeric rubrofusarin + 2 H2O + NAD(P)+
- ModelSEED rxn42831: O2 + 2 H+ + 2 Rubrofusarin + NADH-P-OR-NOP = 2 H2O + NAD-P-OR-NOP + dimeric rubrofusarin
